Reaction: H2O + L-Homoarginine <-> NH3 + 2-Amino-6-ureidohexanoic acid (SABIO-RK)

Mycoplasma arthritidis: arginine deiminase (EC 3.5.3.6), arcA (Q9RND4). Source: Arginine deiminase from Mycoplasma arthritidis. Structure-activity relationships among substrates and competitive inhibitors (PMID 681336).
  L-Homoarginine + H2O => 2-Amino-6-ureidohexanoic acid + NH3; rate law Competitive inhibition; pH 7.2, 25 °C; Ki(L-Homoarginine) 0.0047 M, concentration(unknown compound) 0.00031 to 0.00186 mg/ml